dehydrodiisoeugenol
Mus musculus, Comparative Toxicogenomics Database, MeSH C496603

Interactions in context:
- dehydrodiisoeugenol inhibits the reaction [Lipopolysaccharides results in increased phosphorylation of and results in increased degradation of NFKBIA protein] (PMID 15639233)
- dehydrodiisoeugenol inhibits the reaction [Lipopolysaccharides results in increased expression of NOS2 mRNA] (PMID 23994084)
- dehydrodiisoeugenol inhibits the reaction [Lipopolysaccharides results in increased expression of PTGS2] (PMID 16277019)
- dehydrodiisoeugenol inhibits the reaction [Lipopolysaccharides results in increased expression of PTGS2 mRNA] (PMID 15639233, 17436566)
- dehydrodiisoeugenol inhibits the reaction [Lipopolysaccharides results in increased expression of PTGS2 protein] (PMID 15639233)

Effects on cell and tissue processes:
- [dehydrodiisoeugenol inhibits the reaction [Lipopolysaccharides results in increased expression of NOS2 mRNA]] which results in decreased nitric oxide biosynthetic process, in Macrophages, Cell Line, Transformed, Cell Line, Tumor (PMID 23994084)
- dehydrodiisoeugenol inhibits the reaction [Lipopolysaccharides results in increased nitric oxide biosynthetic process], in Macrophages, Cell Line, Transformed, Cell Line, Tumor (PMID 23994084)
